Pathway: betaine biosynthesis via choline pathway
Organism: Brucella anthropi (strain ATCC 49188 / DSM 6882 / CCUG 24695 / JCM 21032 / LMG 3331 / NBRC 15819 / NCTC 12168 / Alc 37) (Ochrobactrum anthropi)

Class: Amine and polyamine biosynthesis

Regulator: HTH-type transcriptional regulator BetI, gene betI (Oant_2708), UniProt A6X2G6
  Function: Repressor involved in the biosynthesis of the osmoprotectant glycine betaine. It represses transcription of the choline transporter BetT and the genes of BetAB involved in the synthesis of glycine betaine (By similarity).

Sub-pathway: betaine aldehyde from choline (cytochrome c reductase route)
Step 1 of 1: Oxygen-dependent choline dehydrogenase, gene betA (Oant_2709), UniProt A6X2G7, EC 1.1.99.1, 1.2.1.8
  choline + A = betaine aldehyde + AH2 [RHEA:17433]
  betaine aldehyde + NAD(+) + H2O = glycine betaine + NADH + 2 H(+) [RHEA:15305]
  Cofactors: FAD
  Function: Involved in the biosynthesis of the osmoprotectant glycine betaine. Catalyzes the oxidation of choline to betaine aldehyde and betaine aldehyde to glycine betaine at the same rate.
  Evidence for the pathway: by sequence model

Sub-pathway: betaine from betaine aldehyde
Step 1 of 1: Betaine aldehyde dehydrogenase, gene betB (Oant_2710), UniProt A6X2G8, EC 1.2.1.8
  betaine aldehyde + NAD(+) + H2O => glycine betaine + NADH + 2 H(+) [RHEA:15305]
  Cofactors: K(+)
  Function: Involved in the biosynthesis of the osmoprotectant glycine betaine. Catalyzes the irreversible oxidation of betaine aldehyde to the corresponding acid.
  Evidence for the pathway: by sequence model
